Organism: Staphylococcus aureus (strain Mu50 / ATCC 700699)

Member: Bifunctional protein GlmU, gene glmU (SAV0499), UniProt Q99WA4, EC 2.7.7.23, 2.3.1.157
  alpha-D-glucosamine 1-phosphate + acetyl-CoA = N-acetyl-alpha-D-glucosamine 1-phosphate + CoA + H(+) [RHEA:13725]
  N-acetyl-alpha-D-glucosamine 1-phosphate + UTP + H(+) = UDP-N-acetyl-alpha-D-glucosamine + diphosphate [RHEA:13509]
  Cofactors: Mg(2+)
  Location: Cytoplasm
  Function: Catalyzes the last two sequential reactions in the de novo biosynthetic pathway for UDP-N-acetylglucosamine (UDP-GlcNAc). The C-terminal domain catalyzes the transfer of acetyl group from acetyl coenzyme A to glucosamine-1-phosphate (GlcN-1-P) to produce N-acetylglucosamine-1-phosphate (GlcNAc-1-P), which is converted into UDP-GlcNAc by the transfer of uridine 5-monophosphate (from uridine 5-triphosphate), a reaction catalyzed by the N-terminal domain.
  Evidence for the pathway: by sequence model

Pathway: LPS lipid A biosynthesis (bacterial outer membrane biogenesis) in Staphylococcus aureus (strain Mu50 / ATCC 700699).
